SBML model, repository matthiaskoenig/sbmlutils: Fig2B.ode

XPP model
This model was converted from XPP ode format to SBML using sbmlutils-0.1.5a6.
# XPP scripts for Figure 2B of # Maex R, Grinevich VP, Grinevich V, Budygin E, Bencherif M, Gutkin B (2014) # Understanding the role a7 nicotinic receptors play in dopamine efflux # in nucleus accumbens. ACS Chemical Neuroscience 5, 1032-1040. # # Implementation of the so-called desensitization model (drop in dopamine efflux # after TC-7020 administration is caused by desensitization of the a7 receptors).
# Output is accumbal dopamine concentration in microM.
# Naming conventions # # V_ = membrane voltage of (neuron or neuron population) # R_ = release of (transmitter) # C_ = concentration of (transmitter) # I_ = membrane current of (channel or receptor) # P_ = presynatic membrane current of (receptor) # tau_ = time-constant of # tmin_ = minimum value of time-constant of # tmax_ = maximum value of time-constant of # inf_ = steady-state value of # act_ = level of activation of (receptor) # des_ = level of desensitisation of (receptor) # w_ = weight of # EC50_ = halfmax concentration of steady-state response # Ktau_ = halfmax concentration of time-constant # stim_ = stimulation by
# glu = glutamate or glu-ergic neuron (population) # dop = dopamine or dopamine-ergic neuron (population) # gab = gaba or gaba-ergic neuron (population) # ach = acetylcholine # nic = nicotine # a7 = alpha7-type nicACh receptor # a4b2 = alpha4-beta2-type nicACh receptor # bas = basal #
# Units # time seconds # concentration microMolar (nanoMolar in printed figures)
# Transfer functions (input-output) # sigmoid f(x) = 1/(1 + exp(-x)) # halfwave rectification hwr(x) = heav(x) * x # clipped at 0 and 1 clip(x) = (1 + (x-1) * (heav (1-x))) * heav(x) # Hill equation # Hill(x,K,n) = 1 / (1 + (K/x)^n) Hill(x,K,n) = x^n / (x^n + K^n) # competitive Hill ---THIS IS NEW and allows for competitive inhibition between up to three compounds --- compHill(x,y,z,wx,wy,wz,Kx,Ky,Kz,n) = \ (wx * x^n/(x^n + Kx^n * (1 + (y/Ky)^n + (z/Kz)^n))) + \ (wy * y^n/(y^n + Ky^n * (1 + (x/Kx)^n + (z/Kz)^n))) + \ (wz * z^n/(z^n + Kz^n * (1 + (x/Kx)^n + (y/Ky)^n))) # rectangular pulse rect_pulse(t,from,to,amp) = amp * (heav (t-from) - heav (t-to))
# THE MODEL (some of this code is based on Graupner & Gutkin)
# We now have two neuron populations sharing inputs from # glu neurons (mostly a7-driven) and through a4b2 receptors. # The parameter coefficients r and s specify the balance # between these inputs.
par s=0.8,r=0.8
# the dynamics of the dopaminergic neuron population V_dop
V_dop' = (-V_dop - I_gab + hwr (I_basDop + s*I_glu + r*I_b2)) / tau_Vdop
par tau_Vdop=0.02,I_basDop=0.1 aux aux_hwr=hwr (I_basDop + s*I_glu + r*I_b2)
# the dynamics of the gaba-ergic neuron population V_gab
V_gab' = (-V_gab + hwr ((1-s)*I_glu + (1-r)*I_b2)) / tau_Vgab
par tau_Vgab=0.02
# the (stationary) glutamatergic input I_glu to dopamine (and GABA) neurons
I_glu = w_glu * clip (V_glu + P_glu)
par w_glu=1,V_glu=0.1
# the (varying) gaba-ergic input I_gab to dopamine neurons
I_gab = w_gab * clip (V_gab + I_basGab)
aux auxI_gab=I_gab par w_gab=1.5 par I_basGab=-0.05 aux auxI_gab=I_gab
# the presynaptic facilitation of glu input to dopamine (and GABA) neurons
P_glu = P_a7
# the dynamics of presynaptic a7 receptors (same single variable for # glu inputs to dopamine cells in VTA and medium spiny neurons in striatum)
P_a7 = act_a7 * (1 - des_a7) aux auxP_a7=P_a7 aux auxact_a7=act_a7 aux auxsen_a7=1-des_a7
# /* activation of alpha7 */
act_a7' = (- act_a7 + inf_actA7) / tau_actA7
inf_actA7 = compHill(C_ach, C_nic, C_agA7, \ 1, w_actNicA7, w_actAgA7, \ EC50_A7ach, EC50_A7nic, EC50_A7ag, Hill_actA7)
par EC50_A7=80 par EC50_A7ach=68 par EC50_A7nic=13 par Hill_actA7=1.73 par EC50_A7ag=0.03 par w_actNicA7=0.8 par w_actAgA7=0.3 par tau_actA7=0.005
# /* desensitisation of alpha7 */
des_a7' = (- des_a7 + inf_desA7) / tau_desA7
inf_desA7 = compHill( 0, C_nic, C_agA7, \ 1, 1, 1, \ 1, IC50_A7nic, IC50_A7ag, Hill_desA7)
par IC50_A7nic=1.3 par IC50_A7ag=0.002 par Hill_desA7=2
tau_desA7 = tmin_desA7 + \ tmax_desA7 * (1 - inf_desA7) aux aux_tdA7=tau_desA7
par tmin_desA7=0.05 par tmax_desA7=120
# the dynamics of somatic a4b2 receptors on the soma/dendrite of dopamine neurons
I_b2 = act_b2 * (1 - des_b2)
aux auxI_b2=I_b2 aux auxact_b2=act_b2 aux auxsen_b2=1-des_b2
# /* activation of alpha4beta2 */
act_b2' = (- act_b2 + inf_actB2) / tau_actB2
inf_actB2 = compHill(C_ach, C_nic, C_agB2, \ 1, w_actNicB2, w_actAgB2, \ EC50_B2ach, EC50_B2nic, EC50_B2ag, Hill_actB2)
par EC50_actB2=30 par EC50_B2ach=30 par EC50_B2ag=30 par EC50_B2nic=0.23 par Hill_actB2=1.05 par w_actNicB2=2 par w_actAgB2=1 par tau_actB2=0.005
# /* desensitisation */
des_b2' = (- des_b2 + inf_desB2) / tau_desB2
inf_desB2 = Hill (C_nic + C_agB2, EC50_desB2, Hill_desB2)
tau_desB2 = tmin_desB2 + \ tmax_desB2 * Hill (Ktau_desB2, C_nic + C_agB2, Htau_desB2)
aux aux_tdB2=tau_desB2
par EC50_desB2=0.061 par Hill_desB2=0.5 par tmin_desB2=0.5 par tmax_desB2=600 par Ktau_desB2=0.11 par Htau_desB2=3
# the dynamics of dopamine release AND RE-UPTAKE # This is a bit complicated because for a fair comparison, all dopamine levels # are normalized to the same fixed baseline (about 50 nanoMolar). Hence we assume # that homeostatic mechanisms are at work that keep the baseline fixed under variable # parameter conditions (mostly varying cholinergic tones).
R_dop' = (C_basDop * (1 + (V_dop-ss_Vdop) / ss_Vdop) - R_dop) / tau_Rdop - R_dop * Vmax_Rdop / (R_dop + EC50_Rdop)
par tau_Rdop=0.2,P_a7bas=0.01 par C_basDop=0.1 # the following values are from Chen and Budygin 2007 par Vmax_Rdop=1.3 par EC50_Rdop=0.2
# the physiological (ach) and pharmacological (nic, specific a7 and a4b2 agonists) stimuli
# /* acetylcoline */ # THIS IS THE PARAMETER VARIED IN THE PLOT # par C_ach=0 # par C_ach=10 par C_ach=20 # par C_ach=30
# /* nicotine */ stim_nic = bas_nic + rect_pulse (t, 66, 67, dose_Nic) par dose_Nic=5
# we now simulate an alpha function as a second-order ode # the alpha-function is area normalized # to calculate its peak, take amplitude and divide by 10*e
C_nic_nic' = (-C_nic_nic + stim_nic)/tau1_nic C_nic' = (-C_nic + C_nic_nic)/tau2_nic
par tau1_nic=10,tau2_nic=10,bas_nic=0
# /* alpha7 agonist */
stim_a7 = rect_pulse (t, 36, 37, dose_Aga7) par dose_Aga7=0.3
C_agA7A7' = (-C_agA7A7 + stim_a7) / tau1_agA7 C_agA7' = (-C_agA7 + C_agA7A7) / tau2_agA7
par tau1_agA7=10,tau2_agA7=10
# /* alpha4 beta2 agonist */
stim_b2 = rect_pulse (t, 60, 61, 0) C_agB2' = (-C_agB2 + stim_b2) / tau_agB2
par tau_agB2=10
# /* calculating the steady-states (in reverse order) */ ss_Ib2 = compHill( C_ach, 0, 0, \ 1, w_actNicB2, w_actAgB2, \ EC50_B2ach, EC50_B2nic, EC50_B2ag, Hill_actB2) ss_Pa7 = compHill( C_ach, 0, 0, \ 1, w_actNicA7, w_actAgA7, \ EC50_A7ach, EC50_A7nic, EC50_A7ag, Hill_actA7) ss_Pglu = ss_Pa7 ss_Iglu = w_glu * clip (V_glu + ss_Pglu) ss_Vgab = hwr ((1-s)*ss_Iglu + (1-r)*ss_Ib2) ss_Igab = w_gab * clip (ss_Vgab + I_basGab) ss_Vdop = - ss_Igab + hwr (I_basDop + s*ss_Iglu + r*ss_Ib2) # aux auxss_Vdop=ss_Vdop
# the initial conditions act_a7(0)=0 des_a7(0)=0 act_b2(0)=0 des_b2(0)=0 V_dop(0)=0 V_gab(0)=0 C_nic(0)=bas_nic C_nic_nic(0)=bas_nic
# the numerical parameters @ MAXSTOR=500000 @ BOUNDS=1e+8 @ DT=0.005 @ TOTAL=150 @ xlo=20 @ xhi=120 @ ylo=0 @ yhi=0.12 @ METHOD=rk @ NJMP=20 @ YP=r_dop done
This file has been produced by sbmlutils.
Copyright © 2017 Matthias Koenig
Redistribution and use of any part of this model, with or without modification, are permitted provided that the following conditions are met:
Redistributions of this SBML file must retain the above copyright notice, this list of conditions and the following disclaimer.
Redistributions in a different form must reproduce the above copyright notice, this list of conditions and the following disclaimer in the documentation and/or other materials provided with the distribution.


Rules and equations
- d(v_dop)/dt = (-v_dop - i_gab + hwr(i_basdop + s * i_glu + r * i_b2)) / tau_vdop
- d(v_gab)/dt = (-v_gab + hwr((1 - s) * i_glu + (1 - r) * i_b2)) / tau_vgab
- d(act_a7)/dt = (-act_a7 + inf_acta7) / tau_acta7
- d(des_a7)/dt = (-des_a7 + inf_desa7) / tau_desa7
- d(act_b2)/dt = (-act_b2 + inf_actb2) / tau_actb2
- d(des_b2)/dt = (-des_b2 + inf_desb2) / tau_desb2
- d(r_dop)/dt = (c_basdop * (1 + (v_dop - ss_vdop) / ss_vdop) - r_dop) / tau_rdop - r_dop * vmax_rdop / (r_dop + ec50_rdop)
- d(c_nic_nic)/dt = (-c_nic_nic + stim_nic) / tau1_nic
- d(c_nic)/dt = (-c_nic + c_nic_nic) / tau2_nic
- d(c_aga7a7)/dt = (-c_aga7a7 + stim_a7) / tau1_aga7
- d(c_aga7)/dt = (-c_aga7 + c_aga7a7) / tau2_aga7
- d(c_agb2)/dt = (-c_agb2 + stim_b2) / tau_agb2
- aux_hwr = hwr(i_basdop + s * i_glu + r * i_b2)
- i_glu = w_glu * clip(v_glu + p_glu)
- i_gab = w_gab * clip(v_gab + i_basgab)
- auxi_gab = i_gab
- p_glu = p_a7
- p_a7 = act_a7 * (1 - des_a7)
- auxp_a7 = p_a7
- auxact_a7 = act_a7
- auxsen_a7 = 1 - des_a7
- inf_acta7 = comphill(c_ach, c_nic, c_aga7, 1, w_actnica7, w_actaga7, ec50_a7ach, ec50_a7nic, ec50_a7ag, hill_acta7)
- inf_desa7 = comphill(0, c_nic, c_aga7, 1, 1, 1, 1, ic50_a7nic, ic50_a7ag, hill_desa7)
- tau_desa7 = tmin_desa7 + tmax_desa7 * (1 - inf_desa7)
- aux_tda7 = tau_desa7
- i_b2 = act_b2 * (1 - des_b2)
- auxi_b2 = i_b2
- auxact_b2 = act_b2
- auxsen_b2 = 1 - des_b2
- inf_actb2 = comphill(c_ach, c_nic, c_agb2, 1, w_actnicb2, w_actagb2, ec50_b2ach, ec50_b2nic, ec50_b2ag, hill_actb2)
- inf_desb2 = hill(c_nic + c_agb2, ec50_desb2, hill_desb2)
- tau_desb2 = tmin_desb2 + tmax_desb2 * hill(ktau_desb2, c_nic + c_agb2, htau_desb2)
- aux_tdb2 = tau_desb2
- stim_nic = bas_nic + rect_pulse(t, 66, 67, dose_nic)
- stim_a7 = rect_pulse(t, 36, 37, dose_aga7)
- stim_b2 = rect_pulse(t, 60, 61, 0)
- ss_ib2 = comphill(c_ach, 0, 0, 1, w_actnicb2, w_actagb2, ec50_b2ach, ec50_b2nic, ec50_b2ag, hill_actb2)
- ss_pa7 = comphill(c_ach, 0, 0, 1, w_actnica7, w_actaga7, ec50_a7ach, ec50_a7nic, ec50_a7ag, hill_acta7)
- ss_pglu = ss_pa7
- ss_iglu = w_glu * clip(v_glu + ss_pglu)
- ss_vgab = hwr((1 - s) * ss_iglu + (1 - r) * ss_ib2)
- ss_igab = w_gab * clip(ss_vgab + i_basgab)
- ss_vdop = -ss_igab + hwr(i_basdop + s * ss_iglu + r * ss_ib2)
- t = time

Functions
- max(x, y) = {x if x > y; otherwise y}
- min(x, y) = {x if x < y; otherwise y}
- heav(x) = {0 if x < 0; 0.5 if x = 0; 1 if x > 0; otherwise 0}
- mod(x, y) = {x - y * ceiling(x / y) if x < 0 xor y < 0; otherwise x - y * floor(x / y)}
- f(x) = 1 / (1 + exp(-x))
- hwr(x) = heav(x) * x
- clip(x) = (1 + (x - 1) * heav(1 - x)) * heav(x)
- hill(x, k, n) = x^n / (x^n + k^n)
- comphill(x, y, z, wx, wy, wz, kx, ky, kz, n) = wx * x^n / (x^n + kx^n * (1 + (y / ky)^n + (z / kz)^n)) + wy * y^n / (y^n + ky^n * (1 + (x / kx)^n + (z / kz)^n)) + wz * z^n / (z^n + kz^n * (1 + (x / kx)^n + (y / ky)^n))
- rect_pulse(t, from, to, amp) = amp * (heav(t - from) - heav(t - to))

Parameters
s = 0.8; r = 0.8; tau_vdop = 0.02; i_basdop = 0.1; tau_vgab = 0.02; w_glu = 1; v_glu = 0.1; w_gab = 1.5; i_basgab = -0.05; ec50_a7 = 80; ec50_a7ach = 68; ec50_a7nic = 13
hill_acta7 = 1.73; ec50_a7ag = 0.03; w_actnica7 = 0.8; w_actaga7 = 0.3; tau_acta7 = 0.005; ic50_a7nic = 1.3; ic50_a7ag = 0.002; hill_desa7 = 2; tmin_desa7 = 0.05; tmax_desa7 = 120; ec50_actb2 = 30; ec50_b2ach = 30
ec50_b2ag = 30; ec50_b2nic = 0.23; hill_actb2 = 1.05; w_actnicb2 = 2; w_actagb2 = 1; tau_actb2 = 0.005; ec50_desb2 = 0.061; hill_desb2 = 0.5; tmin_desb2 = 0.5; tmax_desb2 = 600; ktau_desb2 = 0.11; htau_desb2 = 3
tau_rdop = 0.2; p_a7bas = 0.01; c_basdop = 0.1; vmax_rdop = 1.3; ec50_rdop = 0.2; c_ach = 20; dose_nic = 5; tau1_nic = 10; tau2_nic = 10; bas_nic = 0; dose_aga7 = 0.3; tau1_aga7 = 10
tau2_aga7 = 10; tau_agb2 = 10; act_a7 = 0; des_a7 = 0; act_b2 = 0; des_b2 = 0; v_dop = 0; v_gab = 0; c_nic = 0; c_nic_nic = 0; r_dop = 0; c_aga7a7 = 0
c_aga7 = 0; c_agb2 = 0

Initial assignments
- c_nic = bas_nic
- c_nic_nic = bas_nic